Reaction: (6R)-5,10-methylene-5,6,7,8-tetrahydrofolate + (+)-sesamin monocatechol = (6S)-5,6,7,8-tetrahydrofolate + (+)-sesamin
Mass and charge balanced.
Compounds:
- (6R)-5,10-methylene-5,6,7,8-tetrahydrofolate (MNXM1102150; chebi:15636), C20H21N7O6, charge -2, SMILES NC1=NC2=C(C(=O)N1)N1CN(C3=CC=C(C(=O)N[C@@H](CCC(=O)[O-])C(=O)[O-])C=C3)C[C@H]1CN2
- (+)-sesamin monocatechol (MNXM169452; chebi:136542), C19H18O6, charge 0, SMILES OC1=CC=C([C@H]2OC[C@H]3[C@@H]2CO[C@@H]3C2=CC=C3OCOC3=C2)C=C1O
- (6S)-5,6,7,8-tetrahydrofolate (MNXM1103936; chebi:57453), C19H21N7O6, charge -2, SMILES NC1=NC2=C(N[C@@H](CNC3=CC=C(C(=O)N[C@@H](CCC(=O)[O-])C(=O)[O-])C=C3)CN2)C(=O)N1
- (+)-sesamin (MNXM725948; chebi:66470), C20H18O6, charge 0, SMILES C1=CC2=C(C=C1[C@H]1OC[C@H]3[C@@H]1CO[C@@H]3C1=CC3=C(C=C1)OCO3)OCO2

The same reaction in each source database:
- KEGG: Sesamin + Tetrahydrofolate <=> (+)-Demethylpiperitol + 5,10-Methylenetetrahydrofolate

Names: (+)-sesamin:tetrahydrofolate N-methylenetransferase; sesamin methylene transferase
EC numbers: 2.1.5.1 (sesamin methylene transferase)
Source identifiers: KEGG R11955
MetaNetX MNXR163560
